Reaction catalysed:
- (S)-2,3-epoxysqualene = cucurbitadienol
Rhea reactions: (S)-2,3-epoxysqualene = cucurbitadienol (RHEA:30999)
Pathways recorded on its proteins:
- Secondary metabolite biosynthesis; terpenoid biosynthesis (1)

Swiss-Prot proteins (2 in 2 organisms):
- Cucurbita pepo (Vegetable marrow) (Summer squash): CPQ (Q6BE24)
- Siraitia grosvenorii (Monk's fruit) (Momordica grosvenorii): CBQ (K7NBZ9)

This is EC 5.4.99.33, cucurbitadienol synthase.
Class: Isomerases (EC 5.-.-.-) > Intramolecular transferases (EC 5.4.-.-) > Transferring other groups (EC 5.4.99.-)
